MNXR192706: reaction in the MetaNetX namespace

Reaction: 2-Acetamido-4-(D-alanylamino)-2,4,6-trideoxy-D-mannopyranose (MNXM1130085) + H(+) (MNXM1) + phosphoenolpyruvate (MNXM73) + H2O (WATER) = 5-N-Acetyl-7-N-(D-alanyl)-legionaminic acid (MNXM1130086) + phosphate (MNXM9)
Mass and charge balanced.
Compounds:
- 2-Acetamido-4-(D-alanylamino)-2,4,6-trideoxy-D-mannopyranose (MNXM1130085; chebi:230028), C11H21N3O5, charge 0, SMILES CC(=O)N[C@@H]1C(O)O[C@H](C)[C@@H](NC(=O)[C@@H](C)N)[C@@H]1O
- H(+) (MNXM1; mnx:PROTON), H, charge 1, SMILES [H+]
- phosphoenolpyruvate (MNXM73; chebi:58702), C3H2O6P, charge -3, SMILES C=C(OP(=O)([O-])[O-])C(=O)[O-]
- H2O (WATER; mnx:WATER), H2O, charge 0, SMILES [H]O[H]
- 5-N-Acetyl-7-N-(D-alanyl)-legionaminic acid (MNXM1130086; keggC:C22250), C14H25N3O8, charge 0, SMILES CC(=O)N[C@H]1[C@H]([C@H](NC(=O)[C@@H](C)N)[C@@H](C)O)O[C@](O)(C(=O)O)C[C@@H]1O
- phosphate (MNXM9; chebi:43474), HO4P, charge -2, SMILES [H]OP(=O)([O-])[O-]
EC numbers: 2.5.1.-

The same reaction in each source database:
- KEGG R12567: 2-Acetamido-4-(D-alanylamino)-2,4,6-trideoxy-D-mannopyranose + Phosphoenolpyruvate + H2O <=> 5-N-Acetyl-7-N-(D-alanyl)-legionaminic acid + Orthophosphate
